Relations of Homo sapiens AMY1B in Recon X, through Pathway Commons
These relations were computed from reaction records, so a cited paper may support only one of the underlying steps.

AMY1B catalyses a step that follows the step catalysed by AMY1A [PMID 385176, 890964, 8528071]; AMY1C [PMID 385176, 890964, 8528071]; AMY2A [PMID 385176, 890964, 8528071]; AMY2B [PMID 385176, 890964, 8528071]; FASN [PMID 385176, 890964, 3109378, 8528071]; LCT [PMID 385176, 890964, 5774109, 8528071]; LYZL1 [PMID 385176, 890964, 8528071]; MGAM [PMID 385176, 890964, 1560017, 3143729, 8528071]; SI [PMID 385176, 890964, 1560017, 3143729, 8528071]; SLC2A1 [PMID 385176, 890964, 1701966, 2182619, 2656669, 3103217 and 26 more]; SLC2A10 [PMID 385176, 890964, 1701966, 2182619, 2656669, 3103217 and 26 more]; SLC2A11 [PMID 385176, 890964, 1701966, 2182619, 2656669, 3103217 and 26 more]; SLC2A12 [PMID 385176, 890964, 1701966, 2182619, 2656669, 3103217 and 26 more]; SLC2A14 [PMID 385176, 890964, 1701966, 2182619, 2656669, 3103217 and 26 more]; SLC2A2 [PMID 385176, 890964, 1701966, 2182619, 2656669, 3103217 and 26 more]; SLC2A3 [PMID 385176, 890964, 1701966, 2182619, 2656669, 3103217 and 26 more]; SLC2A4 [PMID 385176, 890964, 1701966, 2182619, 2656669, 3103217 and 26 more]; SLC2A6 [PMID 385176, 890964, 1701966, 2182619, 2656669, 3103217 and 26 more]; SLC2A7 [PMID 385176, 890964, 1701966, 2182619, 2656669, 3103217 and 26 more]; SLC2A8 [PMID 385176, 890964, 1701966, 2182619, 2656669, 3103217 and 26 more]; SLC2A9 [PMID 385176, 890964, 1701966, 2182619, 2656669, 3103217 and 26 more]; SLC3A1 [PMID 385176, 890964, 8528071]; SLC3A2 [PMID 385176, 890964, 8528071]; SLC5A1 [PMID 385176, 890964, 2490366, 8063771, 8528071, 11024018 and 2 more]; SLC5A10 [PMID 385176, 890964, 1372904, 1415574, 7537337, 7789985 and 6 more].
AMY1B catalyses a step that follows the step catalysed by SLC5A12 [PMID 385176, 890964, 1372904, 1415574, 7537337, 7789985 and 6 more]; SLC5A2 [PMID 385176, 890964, 1372904, 1415574, 7537337, 7789985 and 6 more]; SLC5A3 [PMID 385176, 890964, 1372904, 1415574, 7537337, 7789985 and 6 more]; SLC5A9 [PMID 385176, 890964, 1372904, 1415574, 7537337, 7789985 and 6 more]; SLC7A9 [PMID 385176, 890964, 8528071]; TREH [PMID 385176, 890964, 8528071, 9427547, 12065209].
AMY1B catalyses a step that precedes the step catalysed by AMY1A [PMID 385176, 890964, 8528071]; AMY1C [PMID 385176, 890964, 8528071]; AMY2A [PMID 385176, 890964, 8528071]; AMY2B [PMID 385176, 890964, 8528071]; FASN [PMID 385176, 890964, 3109378, 8528071]; LYZL1 [PMID 385176, 890964, 8528071]; MGAM [PMID 385176, 890964, 2452973, 3143729, 3897250, 8368500 and 4 more]; SI [PMID 807575, 1256470, 2452973, 3897250, 5849827, 8368500 and 11 more]; SLC2A1 [PMID 385176, 890964, 1701966, 2182619, 2656669, 3103217 and 26 more]; SLC2A10 [PMID 385176, 890964, 1701966, 2182619, 2656669, 3103217 and 26 more]; SLC2A11 [PMID 385176, 890964, 1701966, 2182619, 2656669, 3103217 and 26 more]; SLC2A12 [PMID 385176, 890964, 1701966, 2182619, 2656669, 3103217 and 26 more]; SLC2A14 [PMID 385176, 890964, 1701966, 2182619, 2656669, 3103217 and 26 more]; SLC2A2 [PMID 385176, 890964, 1701966, 2182619, 2656669, 3103217 and 26 more]; SLC2A3 [PMID 385176, 890964, 1701966, 2182619, 2656669, 3103217 and 26 more]; SLC2A4 [PMID 385176, 890964, 1701966, 2182619, 2656669, 3103217 and 26 more]; SLC2A6 [PMID 385176, 890964, 1701966, 2182619, 2656669, 3103217 and 26 more]; SLC2A7 [PMID 385176, 890964, 1701966, 2182619, 2656669, 3103217 and 26 more]; SLC2A8 [PMID 385176, 890964, 1701966, 2182619, 2656669, 3103217 and 26 more]; SLC2A9 [PMID 385176, 890964, 1701966, 2182619, 2656669, 3103217 and 26 more]; SLC5A1 [PMID 385176, 890964, 2490366, 8063771, 8528071, 11024018 and 4 more]; SLC5A10 [PMID 385176, 890964, 1372904, 1415574, 7537337, 7789985 and 6 more]; SLC5A12 [PMID 385176, 890964, 1372904, 1415574, 7537337, 7789985 and 6 more]; SLC5A2 [PMID 385176, 890964, 1372904, 1415574, 7537337, 7789985 and 6 more]; SLC5A3 [PMID 385176, 890964, 1372904, 1415574, 7537337, 7789985 and 6 more].
AMY1B catalyses a step that precedes the step catalysed by SLC5A9 [PMID 385176, 890964, 1372904, 1415574, 7537337, 7789985 and 6 more].
AMY1B controls consumption of D-glucopyranose [PMID 385176, 890964, 8528071]; Maltohexaose [PMID 385176, 890964, 8528071]; Maltononaose [PMID 890964, 8528071]; Maltotetraose [PMID 385176, 890964, 8528071]; alpha-maltotriose [PMID 385176, 890964, 8528071]; maltoheptaose [PMID 385176, 890964, 8528071]; maltopentaose [PMID 385176, 890964, 8528071].
AMY1B controls production of D-glucopyranose [PMID 385176, 890964, 8528071]; Maltohexaose [PMID 385176, 890964, 8528071]; Maltononaose [PMID 890964, 8528071]; Maltotetraose [PMID 385176, 890964, 8528071]; alpha-maltotriose [PMID 385176, 890964, 2452973, 8368500, 8528071, 10769135 and 1 more]; maltoheptaose [PMID 385176, 890964, 8528071]; maltopentaose [PMID 385176, 890964, 8528071].